LINC01193 (Homo sapiens): relations recorded in Comparative Toxicogenomics Database

LINC01193 is affected by cisplatin [PMID 27392435]; silicon dioxide [PMID 34973136].